biosintesis NAD in Piscirickettsia salmonis
Subsystem of Fuentealb2016 - Genome-scale metabolic reconstruction (iPF215) of Piscirickettsia salmonis LF-89 (BioModels MODEL1610250000), a genome-scale metabolic model of Piscirickettsia salmonis. It holds 3 reactions and 2 genes.

1. L-aspartate oxidase (rxn00338_c0), EC 1.4.3.16
   L-Aspartate + O2 (cpd00007_c0_c) -> H+ (cpd00067_c0_c) + H2O2 + Iminoaspartate  (cytoplasm)
   Genes: 0000000.0.peg.757

2. Deamino-NAD+:ammonia ligase (AMP-forming) (rxn00138_c0), EC 6.3.1.5, 6.3.5.1
   NH3 (cpd00013_c0_c) + Deamido-NAD + ATP -> NAD + AMP + PPi (cpd00012_c0_c)  (cytoplasm)
   Genes: 0000000.0.peg.521

3. Deamido-NAD+:L-glutamine amido-ligase (AMP-forming) (rxn00190_c0), EC 6.3.5.1
   L-Glutamine + H2O (cpd00001_c0_c) + Deamido-NAD + ATP -> NAD + AMP + PPi (cpd00012_c0_c) + L-Glutamate (cpd00023_c0_c)  (cytoplasm)
   Genes: 0000000.0.peg.521